# GalR regulon

Organism: Thermotoga lettingae TMO
Source: RegPrecise 3
Regulator type: Transcription factor
Regulation mode: repressor
Size: 13 genes in 3 operons
Method: comparative genomics reconstruction; positions are relative to the first gene's start codon

Regulated operons:
Operon galX-galY-galZ-galR
  Site: TCGGTAACGTTACCGT at -41 (score 5.4)
  galX (Tlet_1127): Predicted galactoside ABC transporter type II, sugar-binding protein
  galY (Tlet_1128): Predicted galactoside ABC transporter type II, permease protein 1
  galZ (Tlet_1129): Predicted galactoside ABC transporter type II, permease protein 2
  galR (Tlet_1130): Predicted regulator of galactoside utilization, LacI family
Operon Tlet_1102-galT-galK
  Site: TCGTGAACGTTTACGA at -2 (score 5.3)
  Tlet_1102: hypothetical protein
  galT (Tlet_1103): Galactose-1-phosphate uridylyltransferase (EC 2.7.7.10)
  galK (Tlet_1104): Galactokinase (EC 2.7.1.6)
Operon ganE-ganF-ganG-ganA-galR-lacZ
  Site: ATGGTAACGTTTACGA at -32 (score 5.1)
  ganE (Tlet_0910): Galactose oligosaccharide ABC transporter, substrate binding periplasmic protein
  ganF (Tlet_0911): Galactose oligosaccharide ABC transporter, permease protein
  ganG (Tlet_0912): Galactose oligosaccharide ABC transporter, permease protein
  ganA (Tlet_0913): Arabinogalactan endo-1,4-beta-galactosidase (EC 3.2.1.89)
  galR (Tlet_0914): Predicted regulator of galactoside utilization, LacI family
  lacZ (Tlet_0915): Beta-galactosidase (EC 3.2.1.23), LacZ family

Biological process: Galactosides utilization
Effector: Galactose
Regulator family: LacI
Regulator locus tag: Tlet_0914, Tlet_1130
Regulog: GalR - Thermotogales
